MNXR181752: aldehyde dehydrogenase [NAD(P)+]

Reaction: NADH (MNXM10) + perillate (MNXM2414) = decanal (MNXM7260) + NAD(+) (MNXM8) + H2O (WATER)
Not balanced or not checked.
EC numbers: 1.2.1.5 (aldehyde dehydrogenase [NAD(P)(+)])

The same reaction in each source database:
- ModelSEED rxn36435 (aldehyde dehydrogenase [NAD(P)+]; ALDEHYDE-DEHYDROGENASE-NADORNOP+-RXN.c.metaexp.CPD-12443_CPD-8490_NAD_NADH; ALDH; aldehyde:NAD(P)+ oxidoreductase): H2O + NAD + Decanal = NADH + 8 H+ + Perillic acid
